Gpr141 mouse PMID:38226682
GO-CAM causal activity model. Organism: Mus musculus.

Activities:
1. activity of Gpr141 [direct assay: PMID 38226682]
   occurs in: myeloid cell [PMID 38226682]
2. activity of Gpr141 [mutant phenotype: PMID 38226682]
   is causally upstream of or within step 3 (inflammatory response) [mutant phenotype: PMID 38226682]
3. inflammatory response
   occurs in: spinal cord [PMID 38226682]
4. activity of Gpr141 [mutant phenotype: PMID 38226682]
   is causally upstream of or within type II interferon production [mutant phenotype: PMID 38226682]
5. activity of Gpr141 [mutant phenotype: PMID 38226682]
   is causally upstream of or within interleukin-17A production [mutant phenotype: PMID 38226682]
6. activity of Gpr141 [mutant phenotype: PMID 38226682]
   is causally upstream of or within interleukin-6 production [mutant phenotype: PMID 38226682]
7. activity of Gpr141 [mutant phenotype: PMID 38226682]
   is causally upstream of or within cytokine production [mutant phenotype: PMID 38226682]

Gene products: Gpr141